MAMDC2
Organism: Homo sapiens
Identifier: Q7Z304
Protein name: MAM domain-containing protein 2

Regulation collected from pathway and interaction resources:
- AR (Androgen receptor) regulates transcription of MAMDC2 [HTRIdb; PMID 20610535]
- E2F4 (Transcription factor E2F4) regulates transcription of MAMDC2 [HTRIdb; PMID 17531812]

Intercellular roles and location: ecm, intracellular, secreted